MNXR205607: reaction in the MetaNetX namespace

Reaction: 13-cis-retinoate (MNXM58377) + O2 (MNXM735438) + NADPH (MNXM738702) = NADP(+) (MNXM5) + all-trans-4-oxoretinoate (MNXM6902) + H2O (WATER)
Not balanced or not checked.
Compounds:
- 13-cis-retinoate (MNXM58377; chebi:169952), C20H27O2, charge -1, SMILES CC1=C(/C=C/C(C)=C/C=C/C(C)=C\C(=O)[O-])C(C)(C)CCC1
- O2 (MNXM735438; chebi:15379), O2, charge 0, SMILES O=O
- NADPH (MNXM738702; chebi:57783), C21H26N7O17P3, charge -4, SMILES NC(=O)C1=CN([C@@H]2O[C@H](COP(=O)([O-])OP(=O)([O-])OC[C@H]3O[C@@H](N4C=NC5=C4N=CN=C5N)[C@H](OP(=O)([O-])[O-])[C@@H]3O)[C@@H](O)[C@H]2O)C=CC1
- NADP(+) (MNXM5; chebi:58349), C21H25N7O17P3, charge -3, SMILES NC(=O)C1=CC=C[N+]([C@@H]2O[C@H](COP(=O)([O-])OP(=O)([O-])OC[C@H]3O[C@@H](N4C=NC5=C4N=CN=C5N)[C@H](OP(=O)([O-])[O-])[C@@H]3O)[C@@H](O)[C@H]2O)=C1
- all-trans-4-oxoretinoate (MNXM6902; chebi:134186), C20H25O3, charge -1, SMILES CC1=C(/C=C/C(C)=C/C=C/C(C)=C/C(=O)[O-])C(C)(C)CCC1=O
- H2O (WATER; mnx:WATER), H2O, charge 0, SMILES [H]O[H]

The same reaction in each source database:
- VMH HMR_6682: O2 + h + Nicotinamide adenine dinucleotide phosphate - reduced + 13-cis-retinoate => Water + Nicotinamide adenine dinucleotide phosphate + 4-oxo-retinoic acid
